Caption: Mechanistic pathway for the NHC-catalyzed Stetter–Aldol–Michael reaction.
Paper: Synthesis of 1-indanones with a broad range of biological activity. Marika Turek, et al. Beilstein J Org Chem. 2017;13:451-494. PMC5355963, SF27
Pathway figure: Mechanistic pathway for the NHC-catalyzed Stetter–Aldol–Michael reaction
